GSK-3/Beta-catenin in sensing of cytosolic DNA by the cyclic GMP–AMP synthase (cGAS)/STING pathway
Roles of GSK-3 and β-Catenin in Antiviral Innate Immune Sensing of Nucleic Acids. Alexandre Marineau, et al. Cells. 2020 Apr;9(4):897. PMC7226782, F4

GSK-3/β-catenin in sensing of cytosolic DNA by the cyclic GMP–AMP synthase (cGAS)/STING pathway. Upon infection by DNA viruses, several DNA sensors molecules show overlapping abilities in their capacity to induce a type I IFN antiviral response, but cGAS is the most characterized. Upon binding with DNA molecules, it rapidly produces a second messenger cyclic GMP-AMP (cGAMP) that activates the endoplasmic reticulum (ER)–resident adaptor protein STING. In a complex with cGAMP, STING translocates from the ER to the ERGIC/Golgi to activate TBK1-IRF3 and NF-κB, resulting in robust type I IFN induction and inflammatory cytokine production. Limited information is available on the cross talk between the GSK-3/β-catenin and cGas/STING pathways. It may happen through either the recruitment of GSK-3 to TBK1 or through the binding of p-β-catenin Ser552 with the IRF3 promoter in association with TCF4 for the induction of type I IFN. The model was created using Servier Medical Art templates (www.servier.com) licensed under a CC BY 3.0 license (https://creativecommons.org/licenses/by/3.0/).

Possible Homo sapiens genes, matched automatically to the figure's text: CGAS, TBK1, CTNNB1, IRF3
Possible Mus musculus genes, matched automatically to the figure's text: Cgas, Tbk1, Ctnnb1, Irf3
